Organism: Homo sapiens
Source: PhosphoSitePlus regulatory sites

Modified sites with a known effect (1):
- S454 phosphorylation: RSIRRRDsCLNSKTK | function: intracellular localization | process: cell cycle regulation | note: important for p53 inactivation during G2 checkpoint recovery | PMID 20577264

Protein: GTSE1 (G2 and S-phase expressed 1)
Protein type: Apoptosis; Cell cycle regulation
UniProt: Q9NYZ3
